formate:NAD+ oxidoreductase
KEGG reaction R00519

Equation:
Formate + NAD+ <=> H+ + CO2 + NADH

Compounds:
  NAD+ (C00003, C21H28N7O14P2)
  NADH (C00004, C21H29N7O14P2)
  CO2 (C00011, CO2)
  Formate (C00058, CH2O2)
  H+ (C00080, H)

Substrate-product pairs:
  NAD+ / NADH (RC00001)
  CO2 / Formate (RC02796)

Pathways:
  Glyoxylate and dicarboxylate metabolism (map00630)
  Methane metabolism (map00680)
  Metabolic pathways (map01100)
  Microbial metabolism in diverse environments (map01120)
  Carbon metabolism (map01200)

Enzymes:
  formate dehydrogenase (EC 1.17.1.9)

Orthologs:
  formate dehydrogenase (FDH, K00122): budding yeast FDH1; Arabidopsis FDH
  formate dehydrogenase major subunit (fdoG, fdhF, K00123): E. coli fdoG
  formate dehydrogenase iron-sulfur subunit (fdoH, fdsB, K00124): E. coli fdoH
  formate dehydrogenase subunit delta (fdsD, K00126)
  formate dehydrogenase subunit gamma (fdoI, fdsG, K00127): E. coli fdoI
  formate dehydrogenase beta subunit (fdwB, K22515)

Cross-references:
  RHEA: 15988
